Curated chemical-gene interactions, Comparative Toxicogenomics Database
Organism: Xenopus laevis

Effects on cell and tissue processes:
- [2-(4-(6-chloro-1,3-benzoxazol-2-yloxy)phenoxy)-2'-fluoro-N-methylpropionanilide affects neurotransmitter metabolic process] which results in decreased abundance of the compound (PMID 34126306)

Compound: gamma-Aminobutyric Acid (MeSH D005680)
